Understanding Fibrous Tissue in the Effective Healing of Rotator Cuff Injury
Understanding Fibrous Tissue in the Effective Healing of Rotator Cuff Injury. Resmi Rajalekshmi, et al. J Surg Res (Houst). 2024 Jun 6;7(2). PMC11174978, F3

Signaling pathway showing the role of intracellular molecules and kinases in upregulating genes and proteins involved in the formation of fibrous tissue

Candidate Homo sapiens genes, from OCR of the figure and alias matching: GSK3B, CTNNB1, SMAD4, APC, MMP14, COL1A2, MMP7, SMAD2, SMAD3, COL1A1, COL3A1
